Reaction: alpha-D-galactose 6-phosphate (MNXM1103987) + Alcohol (MNXM730842) = a 6-phospho-beta-D-galactoside (MNXM96334) + H2O (WATER)
Not balanced or not checked.
Compounds:
- alpha-D-galactose 6-phosphate (MNXM1103987; chebi:47944), C6H13O9P, charge 0, SMILES O=P(O)(O)OC[C@H]1O[C@H](O)[C@H](O)[C@@H](O)[C@H]1O
- Alcohol (MNXM730842; keggC:C00069), H4O*, charge 0, SMILES [H]O[*]([H])([H])[H]
- a 6-phospho-beta-D-galactoside (MNXM96334; chebi:58534), C6H10O9P*, charge -2, SMILES [*]O[C@@H]1O[C@H](COP(=O)([O-])[O-])[C@H](O)[C@H](O)[C@H]1O
- H2O (WATER; mnx:WATER), H2O, charge 0, SMILES [H]O[H]

The same reaction in each source database:
- KEGG: 6-Phospho-beta-D-galactoside + H2O <=> Alcohol + D-Galactose 6-phosphate

Names: 6-phospho-beta-D-galactoside 6-phosphogalactohydrolase; 6-phospho-beta-galactosidase
EC numbers: 3.2.1.85 (6-phospho-beta-galactosidase)
Source identifiers: KEGG R03255
MetaNetX MNXR148073
